A pathway in Mus musculus.

Steps of the pathway (the order is not curated; it follows the arrows of the diagram):
1. (cyct, cycs) => ROS
2. ROS => Src
3. Src => Mitochondria
4. Src => Akt3:Akt1:Akt2 complex
5. Src => Shc3:Shc1 complex
6. Mitochondria => (Casp9, Apaf1)
7. (Casp9, Apaf1) => Casp3
8. Casp3 -> Cell Apoptosis (dashed line)
9. Akt3:Akt1:Akt2 complex -| Gsk3b
10. Akt3:Akt1:Akt2 complex => Mtor
11. Gsk3b -| Ctnnb1
12. Ctnnb1 -> DNA
13. DNA -> Ccnd2:Ccnd3:Ccnd1 complex
14. Mtor -> Cell Survival (dashed line)
15. Shc3:Shc1 complex -> Grb2
16. Grb2 -> Sos1
17. Sos1 -> Hras
18. Hras -> RAF (Raf1:Araf:Braf complex)
19. RAF (Raf1:Araf:Braf complex) -> MEK (Sepp1 (Selenop):Map2k2:Map2k3:Map2k5:Map2k6:Map2k1 complex)
20. RAF (Raf1:Araf:Braf complex) -| Bad
21. MEK (Sepp1 (Selenop):Map2k2:Map2k3:Map2k5:Map2k6:Map2k1 complex) -> ERK (Mapk6:Mapk1:Mapk4:Mapk7:Mapk12 complex)
22. MEK (Sepp1 (Selenop):Map2k2:Map2k3:Map2k5:Map2k6:Map2k1 complex) -| Bad
23. ERK (Mapk6:Mapk1:Mapk4:Mapk7:Mapk12 complex) -> Elk1
24. ERK (Mapk6:Mapk1:Mapk4:Mapk7:Mapk12 complex) -> Bcl2
25. Elk1 -> DNA
26. DNA -> Birc4 (Xiap):Birc3:Birc2 complex
27. Bcl2 -> Cell Survival (dashed line)
28. Oxidative Stress => Mitochondria
29. Cav3:Cav2:Cav (Cav1) complex -> Src
30. Pten -| Ptk2
31. Pten -| PIP3
32. Ptk2 -> Src
33. Ptk2 -> Bcar1
34. Ptk2 -> Shc1
35. Ptk2 -> Grb2
36. Bcar1 -> Crk:Crk1 (Crkl) complex
37. Crk:Crk1 (Crkl) complex -> Dock1
38. Crk:Crk1 (Crkl) complex -> Rapgef1
39. Dock1 -> Rac2:Rac3:Rac1 complex
40. Rac2:Rac3:Rac1 complex -> Pak1:Pak3:Pak7 (Pak5):Pak2:Pak6:Pak4 complex
41. Pak1:Pak3:Pak7 (Pak5):Pak2:Pak6:Pak4 complex -> MEK (Sepp1 (Selenop):Map2k2:Map2k3:Map2k5:Map2k6:Map2k1 complex)
42. Pak1:Pak3:Pak7 (Pak5):Pak2:Pak6:Pak4 complex -> RAF (Raf1:Araf:Braf complex)
43. Rapgef1 -> Rap1a:Rap1b complex
44. Rap1a:Rap1b complex -> Mapk9:Mapk8 complex
45. Rap1a:Rap1b complex -> Braf
46. Mapk9:Mapk8 complex -> Jun
47. Jun -> DNA
48. Braf -> MEK (Sepp1 (Selenop):Map2k2:Map2k3:Map2k5:Map2k6:Map2k1 complex)
49. PIP3 -> Akt3:Akt1:Akt2 complex
50. PIP3 -> Ilk
51. PIP3 -> Vav1
52. Ilk -> Akt3:Akt1:Akt2 complex
53. Vav1 -> Rac2:Rac3:Rac1 complex
54. Atp1a1:Atp1b1 complex -| Src
55. Atp1a1:Atp1b1 complex -| Fyn
56. Fyn -> Pik3r5:Pik3cg:Pik3cb:Pik3cd:Pik3ca:Pik3r4:Pik3r1:Pik3r2 complex
57. Fyn -> Bcar1
58. Fyn -> Shc1
59. Pik3r5:Pik3cg:Pik3cb:Pik3cd:Pik3ca:Pik3r4:Pik3r1:Pik3r2 complex -> PIP3
60. Rac3 -> Mapk9:Mapk8 complex (dashed line)
61. Tesk2:Txk:Kdr:Met:Egfr:Srms:Styk1:Tnk2:Pdgfra:Blk:Flt1:Ptk6:Tnk1:Erbb2:Pdgfrb:Igf1r:Hck:Fgr complex -> Ptk2
62. Tesk2:Txk:Kdr:Met:Egfr:Srms:Styk1:Tnk2:Pdgfra:Blk:Flt1:Ptk6:Tnk1:Erbb2:Pdgfrb:Igf1r:Hck:Fgr complex => Src
63. Tesk2:Txk:Kdr:Met:Egfr:Srms:Styk1:Tnk2:Pdgfra:Blk:Flt1:Ptk6:Tnk1:Erbb2:Pdgfrb:Igf1r:Hck:Fgr complex -> Shc3:Shc1 complex

Gene products (95): Tesk2, Rac2, Gsk3b, Atp1a1, Xiap, Txk, Fyn, Sos1, Rap1a, Cav3, Kdr, Bad, Rac3, Selenop, Grb2, Bcl2, Raf1, Met, Egfr, Mapk9, Pik3r5, Pak1, Srms, Ilk, Pak3, Birc3, Rapgef1, Mapk6, Birc2, Ctnnb1, Styk1, Dock1, Shc3, Araf, Crk, Map2k2, Map2k3, Pik3cg, Casp9, Hras, Mtor, Cyct, Braf, Mapk1, Ccnd2, Cycs, Ptk2, Vav1, Akt3, Pak5, Tnk2, Pdgfra, Ccnd3, Atp1b1, Map2k5, Rap1b, Blk, Flt1, Mapk8, Rac1, Ptk6, Src, Pak2, Tnk1, Map2k6, Pak6, Mapk4, Crkl, Cav2, Cav1, Shc1, Pak4, Apaf1, Mapk7, Akt1, Pik3cb, Pik3cd, Erbb2, Pdgfrb, Map2k1, Ccnd1, Igf1r, Pik3ca, Hck, Pten, Elk1, Pik3r4, Casp3, Bcar1, Akt2, Pik3r1, Pik3r2, Jun, Mapk12, Fgr

Pathway name: Na/K-ATPase/Src signaling
Mus musculus pathway, WikiPathways WP5051
Classified as: cell adhesion signaling pathway

The Na/K-ATPase, or Na+ pump, is a member of the P-type ATPase superfamily. In addition to pumping ions, Na/K-ATPase is engaged in assembly of multiple protein complexes that transmit signals to different intracellular compartments. The signaling function of the enzyme appears to have been acquired through the evolutionary incorporation of many specific binding motifs that interact with proteins and ligands. In some cell types the signaling Na/K-ATPase and its protein partners are compartmentalized in caveolae. Na/K-ATPase can bind with Src kinase and keep it inactive. However, binding of ouabain or other digitalis compound to Na/K-ATPase activates the cytoplasmic tyrosine kinase Src, resulting in the formation of an active "binary receptor" that phosphorylates and assembles other proteins into different signaling modules. This in turn activates multiple protein kinase cascades including mitogen-activated protein kinases and protein kinase C isozymes in a cell-specific manner. It also increases mitochondrial production of reactive oxygen species (ROS)and regulates intracellular calcium concentration. Crosstalk among the activated pathways eventually results in changes in the expression of a number of genes. Part of the pathway was adopted and edited from wikipathway WP85.

Diagram labels: Wnt Signaling; Cell Proliferation; Phosphatidylinositiol signaling system; Cell Cycle; Receptor Tyrosine Kinases
Notes on components:
- Fyn: FYN; FYN oncogene related to SRC FGR YES [EC:2.7.1.112]
- Sos1: SOS1; son of sevenless homolog 1 (Drosophila)
- Rap1a: RAP1A; RAP1A member of RAS oncogene family
- Cav3: CAV3; caveolin 3
- Sepp1 (Selenop): SEPP1; selenoprotein P plasma
- Grb2: GRB2; growth factor receptor-bound protein 2
- Raf1: RAF1; v-raf-1 murine leukemia viral oncogene homolog 1 [EC:2.7.1.-]
- Ilk: ILK; integrin-linked kinase [EC:2.7.1.-]
- Mapk6: MAPK6; mitogen-activated protein kinase 6 [EC:2.7.1.-]
- Dock1: DOCK1; dedicator of cyto-kinesis
- Shc3: SHC3; neuronal Sh
- Araf: ARAF1; v-raf murine sarcoma 3611 viral oncogene homolog 1 [EC:2.7.1.-]
- Map2k2: MAP2K2; mitogen-activated protein kinase kinase 2 [EC:2.7.1.-]
- Map2k3: MAP2K3; mitogen-activated protein kinase kinase 3 [EC:2.7.1.-]
- Braf: BRAF; v-raf murine sarcoma viral oncogene homolog B1 [EC:2.7.1.-]
- Mapk1: MAPK1; mitogen-activated protein kinase 1 [EC:2.7.1.-]
- Ptk2: PTK2; PTK2 protein tyrosine kinase 2 [EC:2.7.1.112
- Map2k5: MAP2K5; mitogen-activated protein kinase kinase 5 [EC:2.7.1.-]
- Rap1b: RAP1B; RAP1B member of RAS oncogene family
- Src: SRC; v-src sarcoma (Schmidt-Ruppin A-2) viral oncogene homolog (avian) [EC:2.7.1.112]
- Map2k6: MAP2K6; mitogen-activated protein kinase kinase 6 [EC:2.7.1.-
- Mapk4: MAPK4; mitogen-activated protein kinase 4 [EC:2.7.1.-]
- Cav2: CAV2; caveolin 2
- Cav (Cav1): CAV1; caveolin 1 caveolae protein 22kD
- Shc1: SHC1; SHC (Src homology 2 domain containing) transforming protein 1
- Mapk7: MAPK7; mitogen-activated protein kinase 7 [EC:2.7.1.-
- Map2k1: MAP2K1; mitogen-activated protein kinase kinase 1 [EC:2.7.1.-]
- Mapk12: MAPK12; mitogen-activated protein kinase 12 [EC:2.7.1.-]
References:
- Sodhi K et al. (2017) pNaKtide Attenuates Steatohepatitis and Atherosclerosis by Blocking Na/K-ATPase/ROS Amplification in C57Bl6 and ApoE Knockout Mice Fed a Western Diet. Sci Rep. PMID 28298638
- Liu C et al. (2012) Reduction of Na/K-ATPase potentiates marinobufagenin-induced cardiac dysfunction and myocyte apoptosis. J Biol Chem. PMID 22451662
- Burridge K et al. (2004) Rho and Rac take center stage. Cell. PMID 14744429
- Schmitz AA et al. (2000) Rho GTPases: signaling, migration, and invasion. Exp Cell Res. PMID 11082269
- Nicholson KM et al. (2002) The protein kinase B/Akt signalling pathway in human malignancy. Cell Signal. PMID 11882383
- Liu J et al. (2020) The Redox-Sensitive Na/K-ATPase Signaling in Uremic Cardiomyopathy. Int J Mol Sci. PMID 32069992
- Vanhaesebroeck B et al. (2000) The PI3K-PDK1 connection: more than just a road to PKB. Biochem J. PMID 10698680
- Lee JW et al. (2004) Mitogenic signal transduction by integrin- and growth factor receptor-mediated pathways. Mol Cells. PMID 15179030
- Tian J et al. (2006) Binding of Src to Na+/K+-ATPase forms a functionalsignaling complex. Mol Biol Cell. PMID 16267270
- Danen EH et al. (2001) Fibronectin, integrins, and growth control. J Cell Physiol. PMID 11573199
- Stupack DG et al. (2002) Get a ligand, get a life: integrins, signaling and cell survival. J Cell Sci. PMID 12235283
- Hlobilková A et al. (2003) The mechanism of action of the tumour suppressor gene PTEN. Biomed Pap Med Fac Univ Palacky Olomouc Czech Repub. PMID 15034601
- Comoglio PM et al. (2003) Interactions between growth factor receptors and adhesion molecules: breaking the rules. Curr Opin Cell Biol. PMID 14519391
- Sodhi K et al. (2020) Oxidant-Induced Alterations in the Adipocyte Transcriptome: Role of the Na,K-ATPase Oxidant Amplification Loop. Int J Mol Sci. PMID 32824688
- Xie Z et al. (2003) Na+-K+--ATPase-mediated signal transduction: from protein interaction to cellular function. Mol Interv. PMID 14993422
- Yan Y et al. (2013) Involvement of reactive oxygen species in a feed-forward mechanism of Na/K-ATPase-mediated signaling transduction. J Biol Chem. PMID 24121502
- Oloumi A et al. (2004) Regulation of E-cadherin expression and beta-catenin/Tcf transcriptional activity by the integrin-linked kinase. Biochim Biophys Acta. PMID 15053919